MAP3K8 (mitogen-activated protein kinase kinase kinase 8)
Signalling relations curated in SPIKE. Organism: Homo sapiens.

- Upstream: MIR370 inhibits (-) MAP3K8. activity assay [Meng 2008, PMID 17621267]
- Upstream: MYC inhibits (-) MAP3K8 by transcription regulation. MYC putative target genes [Zeller 2006, PMID 17093053]
- Upstream: NFkB activates (+) MAP3K8 by transcription regulation. Based on computational promoter analysis and induction by LPS treatment
- Upstream: KSR2 inhibits (-) MAP3K8 by phosphorylation [Channavajhala 2003, PMID 12975377]
- Upstream: Akt activates (+) MAP3K8 by phosphorylation [Kane 2002, PMID 12138205]
- Upstream: NFKB1 inhibits (-) MAP3K8 by physical interaction [Beinke 2003, PMID 12832462]
- Downstream: MAP3K8 activates (+) MAP3K14 by phosphorylation [Lin 1999, PMID 10072079]
- Downstream: MAP3K8 activates (+) MAP2K4 by phosphorylation [Das 2005, PMID 15833743]
- Downstream: MAP3K8 activates (+) the regulation of RELA by MAP3K14 by physical interaction, acting on MAP3K14 [Wittwer 2008, PMID 18439422]
- Downstream: MAP3K8 activates (+) MAP2K1 by phosphorylation [Rousseau 2008, PMID 18187448]
- Downstream: MAP3K8 activates (+) MAP2K2 by phosphorylation [Rousseau 2008, PMID 18187448]
- Downstream: MAP3K8 activates (+) MKK3/6 by phosphorylation, acting on MAP2K3 [Banerjee 2007, PMID 17637696]
- Interacts with: CLTC (Y2H) [PMID 17145710]; HSPA8 (Y2H) [PMID 17145710]; DSP (Y2H) [PMID 17145710]; HSP90AA1 (Y2H) [PMID 17145710]; HSPA5 (Y2H) [PMID 17145710]; TUBA3C (Y2H) [PMID 17145710]; TRAF2 (IP) [PMID 16713569]; TNIP2 (Y2H) [PMID 14743216, 17145710]; HSPA1L (Y2H) [PMID 17145710]; HSPA9 (Y2H) [PMID 17145710]; NFKB2 (Y2H) [PMID 14743216, 17145710]; NFKB1 (Y2H) [PMID 9950430, 14743216, 17145710]; LGALS3BP (Y2H) [PMID 17145710]; SPTBN1 (Y2H) [PMID 17145710]; EEF1A2 (Y2H) [PMID 17145710]; ACTL6A (Y2H) [PMID 17145710]; HSPA1A (Y2H) [PMID 17145710]; EPPK1 (Y2H) [PMID 17145710]; RUVBL1 (Y2H) [PMID 17145710]; REL (Y2H) [PMID 9950430, 14743216, 17145710]; RELA (Y2H) [PMID 9950430, 14743216, 17145710]